ModelSEED model template for microbial. Each reaction is followed by the functional roles that bring it into a model.

L-Arginine + Glyceraldehyde3-phosphate <=> Phosphate + H+ + L-N2-(2-Carboxyethyl)arginine (rxn03762; conditional)
ATP + L-N2-(2-Carboxyethyl)arginine <=> PPi + AMP + H+ + Deoxyamidinoproclavaminate (rxn03764; conditional)
O2 + 2-Oxoglutarate + Deoxyamidinoproclavaminate <=> CO2 + Succinate + Amidinoproclavaminate (rxn03763; conditional)
H2O + Amidinoproclavaminate <=> Urea + Proclavaminate (rxn03658; conditional)
O2 + 2-Oxoglutarate + Proclavaminate <=> H2O + CO2 + Succinate + Dihydroclavaminate (rxn03765; conditional)
O2 + 2-Oxoglutarate + Dihydroclavaminate <=> H2O + CO2 + Succinate + Clavaminate (rxn03766; conditional)
NADPH + H+ + Clavulanate-9-aldehyde <=> NADP + Clavulanate (rxn14321; gapfilling)

The pathway above is Clavulanic acid biosynthesis.